Organism: Actinobacillus pleuropneumoniae serotype 3 (strain JL03)

Member: L-fucose mutarotase, gene fucU (APJL_1718), UniProt B0BSB3, EC 5.1.3.29
  alpha-L-fucose = beta-L-fucose [RHEA:25580]
  Location: Cytoplasm
  Evidence for the pathway: by sequence model

Pathway: L-fucose metabolism (carbohydrate metabolism) in Actinobacillus pleuropneumoniae serotype 3 (strain JL03).
